Organism: Cyanothece sp. (strain PCC 7425 / ATCC 29141)

Member: Lipoprotein signal peptidase, gene lspA (Cyan7425_4193), UniProt B8HXG1, EC 3.4.23.36
  Release of signal peptides from bacterial membrane prolipoproteins. Hydrolyzes -Xaa-Yaa-Zaa-|-(S,diacylglyceryl)Cys-, in which Xaa is hydrophobic (preferably Leu), and Yaa (Ala or Ser) and Zaa (Gly or Ala) have small, neutral side chains.
  Location: Cell inner membrane; Multi-pass membrane protein
  Function: This protein specifically catalyzes the removal of signal peptides from prolipoproteins.
  Evidence for the pathway: by sequence model

Pathway: lipoprotein biosynthesis (signal peptide cleavage) (protein modification) in Cyanothece sp. (strain PCC 7425 / ATCC 29141).
